Curated chemical-gene interactions, Comparative Toxicogenomics Database
Organism: Homo sapiens

Effects on cell and tissue processes:
- [Triiodothyronine co-treated with the compound] results in increased apoptotic process, in HL-60 Cells (PMID 11201846)
- the compound results in decreased cell cycle, in HL-60 Cells (PMID 11201846)

Compound: HX 600 (MeSH C104181)
